butyl phthalyl butyl glycolate
Mus musculus, Comparative Toxicogenomics Database, MeSH C048569

Interactions in context:
- butyl phthalyl butyl glycolate inhibits the reaction [Vitamin A results in increased expression of HOXA1 mRNA] (PMID 27532513)
